Causal activity model. Organism: Danio rerio.

1. activity of faap100 [mutant phenotype: PMID 40232843]
   is causally upstream of or within regulation of cell cycle phase transition [mutant phenotype: PMID 40232843]

Gene products: faap100

Model: Regulation of cell cycle phase transition enabled by faap100 Drer